A glycan

[Properties]
- Mass: 414.4
- Composition: (LAraf)3

The glycan described above: (LAraf)3
KEGG glycan G09448

[Cross-references]
- CCSD
- GlyTouCan: G03638LP
- JCGGDB: JCGG-STR014724
